MNXR113442: L-tyrosine,iodide:NADP+ oxidoreductase (iodinating)

Reaction: 2 iodide + 2 NADP(+) + L-tyrosine = H(+) + 3,5-diiodo-L-tyrosine + 2 NADPH
Mass and charge balanced.
Compounds:
- iodide (MNXM1371248; chebi:16382), I, charge -1, SMILES [I-]
- NADP(+) (MNXM5; chebi:58349), C21H25N7O17P3, charge -3, SMILES NC(=O)C1=CC=C[N+]([C@@H]2O[C@H](COP(=O)([O-])OP(=O)([O-])OC[C@H]3O[C@@H](N4C=NC5=C4N=CN=C5N)[C@H](OP(=O)([O-])[O-])[C@@H]3O)[C@@H](O)[C@H]2O)=C1
- L-tyrosine (MNXM76; chebi:58315), C9H11NO3, charge 0, SMILES [NH3+][C@@H](CC1=CC=C(O)C=C1)C(=O)[O-]
- H(+) (MNXM1; mnx:PROTON), H, charge 1, SMILES [H+]
- 3,5-diiodo-L-tyrosine (MNXM730786; chebi:57506), C9H8I2NO3, charge -1, SMILES [NH3+][C@@H](CC1=CC(I)=C([O-])C(I)=C1)C(=O)[O-]
- NADPH (MNXM738702; chebi:57783), C21H26N7O17P3, charge -4, SMILES NC(=O)C1=CN([C@@H]2O[C@H](COP(=O)([O-])OP(=O)([O-])OC[C@H]3O[C@@H](N4C=NC5=C4N=CN=C5N)[C@H](OP(=O)([O-])[O-])[C@@H]3O)[C@@H](O)[C@H]2O)C=CC1
EC numbers: 1.21.1.1 (iodotyrosine deiodinase); 1.22.1.1 (Transferred entry: 1.21.1.1)

The same reaction in each source database:
- KEGG R10059 (L-tyrosine,iodide:NADP+ oxidoreductase (iodinating)): L-Tyrosine + 2 NADP+ + 2 Iodide <=> 3,5-Diiodo-L-tyrosine + 2 NADPH
- MetaCyc RXN-13402: L-tyrosine + 2 NADP+ + 2 iodide <= 3,5-diiodo-L-tyrosine + 2 NADPH + H+
- Rhea 32479: 2 iodide + L-tyrosine + 2 NADP(+) = 3,5-diiodo-L-tyrosine + 2 NADPH + H(+)
- ModelSEED rxn23647 (iodotyrosine deiodinase; RXN-13402.c): 2 NADP + L-Tyrosine + 2 I- = 2 NADPH + L-Diiodotyrosine
